Fatty acid desaturase 2 (gene FADS2, UniProt A4FV48, BMDBP00001)

Organism: Bos taurus
Type: enzyme
EC: 1.14.19.3
General function: Lipid transport and metabolism
Specific function: Acts as a fatty acyl-coenzyme A (CoA) desaturase that introduces a cis double bond at carbon 6 of the fatty acyl chain. Involved in biosynthesis of highly unsaturated fatty acids (HUFA) from the essential polyunsaturated fatty acids (PUFA) linoleic acid (LA) (18:2n-6) and alpha-linolenic acid (ALA) (18:3n-3) precursors. Catalyzes the first and rate limiting step in this pathway which is the desaturation of LA (18:2n-6) and ALA (18:3n-3) into gamma-linoleate (GLA) (18:3n-6) and stearidonate (18:4n-3), respectively (By similarity). Subsequently, in the biosynthetic pathway of HUFA n-3 series, desaturates tetracosapentaenoate (24:5n-3) to tetracosahexaenoate (24:6n-3), which is then converted to docosahexaenoate (DHA)(22:6n-3), an important lipid for nervous system function (By similarity). Desaturates palmitate to produce the mono-unsaturated fatty acid sapienate, the most abundant fatty acid in sebum (By similarity). Also desaturates (11E)-octadecenoate (trans-vaccenoate)(18:1n-9), a metabolite in the biohydrogenation pathway of LA (18:2n-6) (By similarity).

Pathways:
Alpha Linolenic Acid and Linoleic Acid Metabolism (SMP0087171); Lipid metabolism; Polyunsaturated fatty acid biosynthesis

Associated metabolites:
Heme